Pathway figure: Metabolome and transcriptome analyses identify the plant immunity systems that facilitate sesquiterpene and lignan biosynthesis in Syringa pinnatifolia Hemsl.
Paper: Metabolome and transcriptome analyses identify the plant immunity systems that facilitate sesquiterpene and lignan biosynthesis in Syringa pinnatifolia Hemsl. Jiaqi Gao, et al. BMC Plant Biol. 2022;22:132. PMC8939180, F4
Possible Homo sapiens genes, matched automatically to the figure's text: MVK, MVD, KLHL27, CAD, COMT

Caption: Biosynthetic pathways of the major compounds. A Biosynthetic pathway of sesquiterpenes. B Biosynthetic pathway of lignans. Pink color blocks indicate the presence of DEGs, whereas gray color blocks indicate that no DEGs are present. The gradient color bars demonstrate the z-score standardized from the FPKM value to present gene expression
